diisopropanolnitrosamine
Rattus norvegicus, Comparative Toxicogenomics Database, MeSH C012457

Diisopropanolnitrosamine results in increased expression of protein:
- Aldh1a1, Cd44, Krt14 (PMID 33211169)

Diisopropanolnitrosamine results in increased phosphorylation of protein:
- H2ax (PMID 33211169)

Diisopropanolnitrosamine results in increased mutagenesis of gene:
- Kras (PMID 18271921)

Interactions in context:
- [diisopropanolnitrosamine co-treated with Propylthiouracil] results in increased expression of CP protein (PMID 19497425)
- [bisphenol A co-treated with Diethylhexyl Phthalate] promotes the reaction [[Diethylnitrosamine co-treated with Methylnitrosourea co-treated with diisopropanolnitrosamine] results in increased phosphorylation of CREB1 protein] (PMID 34186418)
- [bisphenol A co-treated with Diethylnitrosamine co-treated with Methylnitrosourea co-treated with diisopropanolnitrosamine] results in increased phosphorylation of CREB1 protein (PMID 34186418)
- [Diethylhexyl Phthalate co-treated with Diethylnitrosamine co-treated with Methylnitrosourea co-treated with diisopropanolnitrosamine] results in increased phosphorylation of CREB1 protein (PMID 34186418)
- [Diethylnitrosamine co-treated with Methylnitrosourea co-treated with diisopropanolnitrosamine] results in increased phosphorylation of CREB1 protein (PMID 34186418)
- [bisphenol A co-treated with Diethylhexyl Phthalate] promotes the reaction [[Diethylnitrosamine co-treated with Methylnitrosourea co-treated with diisopropanolnitrosamine] results in increased expression of ESR1 mRNA] (PMID 34186418)
- [bisphenol A co-treated with Diethylhexyl Phthalate] promotes the reaction [[Diethylnitrosamine co-treated with Methylnitrosourea co-treated with diisopropanolnitrosamine] results in increased expression of ESR1 protein] (PMID 34186418)
- [bisphenol A co-treated with Diethylnitrosamine co-treated with Methylnitrosourea co-treated with diisopropanolnitrosamine] results in increased expression of ESR1 mRNA (PMID 34186418)
- [bisphenol A co-treated with Diethylnitrosamine co-treated with Methylnitrosourea co-treated with diisopropanolnitrosamine] results in increased expression of ESR1 protein (PMID 34186418)
- [bisphenol A co-treated with diisopropanolnitrosamine co-treated with Potassium Iodide] results in increased expression of ESR1 protein (PMID 29050248)
- [bisphenol A co-treated with diisopropanolnitrosamine] results in increased expression of ESR1 protein (PMID 29050248)
- [Diethylhexyl Phthalate co-treated with Diethylnitrosamine co-treated with Methylnitrosourea co-treated with diisopropanolnitrosamine] results in increased expression of ESR1 mRNA (PMID 34186418)
- [Diethylhexyl Phthalate co-treated with Diethylnitrosamine co-treated with Methylnitrosourea co-treated with diisopropanolnitrosamine] results in increased expression of ESR1 protein (PMID 34186418)
- [Diethylnitrosamine co-treated with Methylnitrosourea co-treated with diisopropanolnitrosamine] results in increased expression of ESR1 mRNA (PMID 34186418)
- [Diethylnitrosamine co-treated with Methylnitrosourea co-treated with diisopropanolnitrosamine] results in increased expression of ESR1 protein (PMID 34186418)
- [Potassium Iodide co-treated with diisopropanolnitrosamine] results in increased expression of ESR1 protein (PMID 29050248)
- [bisphenol A co-treated with Diethylnitrosamine co-treated with Methylnitrosourea co-treated with diisopropanolnitrosamine] results in increased expression of HDAC6 mRNA (PMID 34186418)
- [bisphenol A co-treated with Diethylnitrosamine co-treated with Methylnitrosourea co-treated with diisopropanolnitrosamine] results in increased expression of HDAC6 protein (PMID 34186418)
- [Diethylhexyl Phthalate co-treated with bisphenol A co-treated with Diethylnitrosamine co-treated with Methylnitrosourea co-treated with diisopropanolnitrosamine] results in increased expression of HDAC6 mRNA (PMID 34186418)
- [Diethylhexyl Phthalate co-treated with bisphenol A co-treated with Diethylnitrosamine co-treated with Methylnitrosourea co-treated with diisopropanolnitrosamine] results in increased expression of HDAC6 protein (PMID 34186418)
- [Diethylhexyl Phthalate co-treated with Diethylnitrosamine co-treated with Methylnitrosourea co-treated with diisopropanolnitrosamine] results in increased expression of HDAC6 mRNA (PMID 34186418)
- [Diethylhexyl Phthalate co-treated with Diethylnitrosamine co-treated with Methylnitrosourea co-treated with diisopropanolnitrosamine] results in increased expression of HDAC6 protein (PMID 34186418)
- 2-Acetylaminofluorene inhibits the reaction [[Diethylnitrosamine co-treated with Methylnitrosourea co-treated with Butylhydroxybutylnitrosamine co-treated with diisopropanolnitrosamine co-treated with 1,2-Dimethylhydrazine] results in decreased expression of IFNG protein] (PMID 14736494)
- [Diethylnitrosamine co-treated with Methylnitrosourea co-treated with Butylhydroxybutylnitrosamine co-treated with diisopropanolnitrosamine co-treated with 1,2-Dimethylhydrazine] results in decreased expression of IFNG protein (PMID 14736494)
- [Diethylnitrosamine co-treated with Methylnitrosourea co-treated with Butylhydroxybutylnitrosamine co-treated with diisopropanolnitrosamine co-treated with 1,2-Dimethylhydrazine] results in decreased expression of IL2 protein (PMID 14736494)
- Copper deficiency inhibits the reaction [[diisopropanolnitrosamine co-treated with Propylthiouracil] results in increased expression of MKI67 protein] (PMID 19497425)
- Copper inhibits the reaction [[diisopropanolnitrosamine co-treated with Propylthiouracil] results in increased expression of MKI67 protein] (PMID 19497425)
- [diisopropanolnitrosamine co-treated with Propylthiouracil] results in increased expression of MKI67 protein (PMID 19497425)
- Indomethacin inhibits the reaction [[Sulfadimethoxine co-treated with diisopropanolnitrosamine] results in increased expression of MKI67 protein] (PMID 22387750)
- nimesulide inhibits the reaction [[Sulfadimethoxine co-treated with diisopropanolnitrosamine] results in increased expression of MKI67 protein] (PMID 22387750)
- [Sulfadimethoxine co-treated with diisopropanolnitrosamine] results in increased expression of MKI67 protein (PMID 22387750)
- [bisphenol A co-treated with Diethylnitrosamine co-treated with Methylnitrosourea co-treated with diisopropanolnitrosamine] results in increased expression of MYC mRNA (PMID 34186418)
- [bisphenol A co-treated with Diethylnitrosamine co-treated with Methylnitrosourea co-treated with diisopropanolnitrosamine] results in increased expression of MYC protein (PMID 34186418)
- [Diethylhexyl Phthalate co-treated with bisphenol A co-treated with Diethylnitrosamine co-treated with Methylnitrosourea co-treated with diisopropanolnitrosamine] results in increased expression of MYC mRNA (PMID 34186418)
- [Diethylhexyl Phthalate co-treated with bisphenol A co-treated with Diethylnitrosamine co-treated with Methylnitrosourea co-treated with diisopropanolnitrosamine] results in increased expression of MYC protein (PMID 34186418)
- [Diethylhexyl Phthalate co-treated with Diethylnitrosamine co-treated with Methylnitrosourea co-treated with diisopropanolnitrosamine] results in increased expression of MYC mRNA (PMID 34186418)
- [Diethylhexyl Phthalate co-treated with Diethylnitrosamine co-treated with Methylnitrosourea co-treated with diisopropanolnitrosamine] results in increased expression of MYC protein (PMID 34186418)
- [Diethylnitrosamine co-treated with Methylnitrosourea co-treated with diisopropanolnitrosamine] results in increased expression of MYC protein (PMID 34186418)
- [Potassium Iodide co-treated with diisopropanolnitrosamine] results in increased expression of PCNA protein (PMID 29050248)
- [diisopropanolnitrosamine co-treated with Potassium Iodide] results in increased expression of TSHB protein (PMID 29050248)

Effects on cell and tissue processes:
- diisopropanolnitrosamine results in increased mononuclear cell migration, in Urinary Bladder (PMID 33211169)
